CAPNS2: innate immunity interactions
Curated in InnateDB. Organism: Homo sapiens.

APP interacts with CAPNS2 (physical association). protein array, PMID 21832049